Organism: Homo sapiens
Source: OmniPath curated lncRNA targets

Targets, direction not stated (7):
- ABL1 (ABL proto-oncogene 1, non-receptor tyrosine kinase): ncRDeathDB; PMID 24685695
- BCR (BCR activator of RhoGEF and GTPase): ncRDeathDB; PMID 24685695
- DUSP5 (dual specificity phosphatase 5): ncRDeathDB; PMID 23711233
- E2F1 (E2F transcription factor 1): LncRNADisease; PMID 20380817
- HES1 (hes family bHLH transcription factor 1): ncRDeathDB; PMID 23711233
- HM13 (histocompatibility minor 13): lncrnadb; PMID 10875929
- MYC (MYC proto-oncogene, bHLH transcription factor): ncRDeathDB; PMID 24685695

lncRNA: H19 (H19 imprinted maternally expressed transcript)
